Pathway: menaquinone biosynthesis
Organism: Salmonella dublin (strain CT_02021853)

Class: Quinol/quinone metabolism

Member: o-succinylbenzoate synthase, gene menC (SeD_A2650), UniProt B5FPE5, EC 4.2.1.113
  (1R,6R)-6-hydroxy-2-succinyl-cyclohexa-2,4-diene-1-carboxylate = 2-succinylbenzoate + H2O [RHEA:10196]
  Cofactors: a divalent metal cation
  Function: Converts 2-succinyl-6-hydroxy-2,4-cyclohexadiene-1-carboxylate (SHCHC) to 2-succinylbenzoate (OSB).
  Evidence for the pathway: by sequence model
Member: 2-succinyl-5-enolpyruvyl-6-hydroxy-3-cyclohexene-1-carboxylate synthase, gene menD (SeD_A2653), UniProt B5FPE8, EC 2.2.1.9
  isochorismate + 2-oxoglutarate + H(+) = 5-enolpyruvoyl-6-hydroxy-2-succinyl-cyclohex-3-ene-1-carboxylate + CO2 [RHEA:25593]
  Cofactors: Mg(2+), Mn(2+), thiamine diphosphate
  Evidence for the pathway: by sequence model
Member: 2-succinyl-6-hydroxy-2,4-cyclohexadiene-1-carboxylate synthase, gene menH (SeD_A2652), UniProt B5FPE7, EC 4.2.99.20
  5-enolpyruvoyl-6-hydroxy-2-succinyl-cyclohex-3-ene-1-carboxylate = (1R,6R)-6-hydroxy-2-succinyl-cyclohexa-2,4-diene-1-carboxylate + pyruvate [RHEA:25597]
  Function: Catalyzes a proton abstraction reaction that results in 2,5-elimination of pyruvate from 2-succinyl-5-enolpyruvyl-6-hydroxy-3-cyclohexene-1-carboxylate (SEPHCHC) and the formation of 2-succinyl-6-hydroxy-2,4-cyclohexadiene-1-carboxylate (SHCHC).
  Evidence for the pathway: by sequence model

Sub-pathway: menaquinol from 1,4-dihydroxy-2-naphthoate
Step 2 of 2: Ubiquinone/menaquinone biosynthesis C-methyltransferase UbiE, gene ubiE (SeD_A4357), UniProt B5FNW6, EC 2.1.1.163, 2.1.1.201
  a 2-demethylmenaquinol + S-adenosyl-L-methionine = a menaquinol + S-adenosyl-L-homocysteine + H(+) [RHEA:42640]
  a 2-methoxy-6-(all-trans-polyprenyl)benzene-1,4-diol + S-adenosyl-L-methionine = a 5-methoxy-2-methyl-3-(all-trans-polyprenyl)benzene-1,4-diol + S-adenosyl-L-homocysteine + H(+) [RHEA:28286]
  Function: Methyltransferase required for the conversion of demethylmenaquinol (DMKH2) to menaquinol (MKH2) and the conversion of 2-polyprenyl-6-methoxy-1,4-benzoquinol (DDMQH2) to 2-polyprenyl-3-methyl-6-methoxy-1,4-benzoquinol (DMQH2).
  Evidence for the pathway: by sequence model
